PCGF3: innate immunity interactions
Curated in InnateDB. Organism: Homo sapiens.

RNF2 interacts with PCGF3 (physical association). affinity chromatography technology, PMID 22493164; affinity chromatography technology, PMID 22325352; anti bait coimmunoprecipitation, epithelial cell, prostate gland, PMID 24457600; affinity chromatography technology, PMID 24457600